A KEGG organism pathway
Organism: Homo sapiens (human) (Eukaryotes > Animals > Mammals > Primates)

Reactions:
  3-Methyl-2-oxobutanoic acid => L-Valine. L-Valine + 2-Oxoglutarate <=> 3-Methyl-2-oxobutanoic acid + L-Glutamate (R01214, EC 2.6.1.42). Catalysed by branched-chain amino acid aminotransferase: BCAT1 (586), BCAT2 (587).
  (S)-3-Methyl-2-oxopentanoic acid => L-Isoleucine. L-Isoleucine + 2-Oxoglutarate <=> (S)-3-Methyl-2-oxopentanoic acid + L-Glutamate (R02199, EC 2.6.1.42). Catalysed by branched-chain amino acid aminotransferase: BCAT1, BCAT2.
  L-Threonine => 2-Oxobutanoate. L-Threonine <=> 2-Oxobutanoate + Ammonia (R00996, EC 4.3.1.19). Catalysed by L-serine/L-threonine ammonia-lyase: SDS (10993), SDSL (113675).
  L-Leucine <=> 4-Methyl-2-oxopentanoate. L-Leucine + 2-Oxoglutarate <=> 4-Methyl-2-oxopentanoate + L-Glutamate (R01090, EC 2.6.1.42). Catalysed by branched-chain amino acid aminotransferase: BCAT1, BCAT2.

Compounds on the reference map, across all species:
Pyruvate; Acetyl-CoA; 2-Oxobutanoate; L-Leucine; 3-Methyl-2-oxobutanoic acid; L-Valine; L-Threonine; 4-Methyl-2-oxopentanoate; L-Isoleucine; (S)-3-Methyl-2-oxopentanoic acid; 2-Methylmaleate; alpha-Isopropylmalate; (R)-2-Methylmalate; 2-Isopropylmaleate; 3-Hydroxy-3-methyl-2-oxobutanoic acid; (2S)-2-Isopropyl-3-oxosuccinate; (R)-2,3-Dihydroxy-3-methylbutanoate; (2R,3S)-3-Isopropylmalate; (S)-2-Aceto-2-hydroxybutanoate; (R)-2,3-Dihydroxy-3-methylpentanoate; (S)-2-Acetolactate; D-erythro-3-Methylmalate; (R)-3-Hydroxy-3-methyl-2-oxopentanoate

Name of this pathway: Valine, leucine and isoleucine biosynthesis - Homo sapiens (human)
KEGG pathway hsa00290
Class: Metabolism > Amino acid metabolism

Related pathways:
  Glycine, serine and threonine metabolism; Valine, leucine and isoleucine degradation; Pyruvate metabolism

References:
  Xu H et al. Isoleucine biosynthesis in Leptospira interrogans serotype lai strain 56601 proceeds via a threonine-independent pathway. J Bacteriol 186:5400-9 (2004) doi:10.1128/JB.186.16.5400-5409.2004
